Organism: Mus musculus

Ligands in cell-cell communication lists:
- Rims1 (Regulating synaptic membrane exocytosis protein 1): listed by Baccin 2020, Cain 2020, LIANA mouse consensus, Skelly 2018; membrane ligand; curators' verdict: not expressed; PMID 11438519
- Ncam1 (Neural cell adhesion molecule 1): listed by Cain 2020, LIANA mouse consensus, Skelly 2018
- Calm1 (Calmodulin-1): listed by Cain 2020, CellTalkDB; PMID 19340532
- Calm2 (Calmodulin-2): listed by Cain 2020, CellTalkDB; PMID 19340532

Receptor: Cacna1c
Protein name: Voltage-dependent L-type calcium channel subunit alpha-1C